glyceryl 2-arachidonate
Danio rerio, Comparative Toxicogenomics Database, MeSH C094503

Effects on cell and tissue processes:
- [bisphenol A results in increased fatty acid derivative metabolic process] which results in decreased abundance of glyceryl 2-arachidonate, in Brain (PMID 29689525)
- [bisphenol A results in increased lipid biosynthetic process] which results in increased abundance of glyceryl 2-arachidonate, in Liver (PMID 27014939)
- [Estradiol results in increased lipid biosynthetic process] which results in increased abundance of glyceryl 2-arachidonate, in Liver (PMID 27014939)
